A KEGG BRITE hierarchy (part 7 of 34)

## 1. Oxidoreductase reactions
      R07727 o-Nitrobenzoate + 2 NADPH + 2 H+  o-Hydroxylaminobenzoate + 2 NADP+ + H2O
      R08015 4-Hydroxylamino-2,6-dinitrotoluene + 2 NADPH + 2 H+  2,4-Dihydroxylamino-6-nitrotoluene + 2 NADP+ + H2O
      R08016 2,4-Dihydroxylamino-6-nitrotoluene + NADPH + H+  4-Amino-2-hydroxylamino-6-nitrotoluene + NADP+ + H2O
      R08018 4-Hydroxylamino-2,6-dinitrotoluene + NADH + H+  4-Amino-2,6-dinitrotoluene + NAD+ + H2O
      R08019 4-Hydroxylamino-2,6-dinitrotoluene + NADPH + H+  4-Amino-2,6-dinitrotoluene + NADP+ + H2O
      R08043 2-Hydroxylamino-4,6-dinitrotoluene + NADH + H+  2-Amino-4,6-dinitrotoluene + NAD+ + H2O
      R08044 2-Amino-4,6-dinitrotoluene + 3 NADH + 3 H+  2,6-Diamino-4-nitrotoluene + 3 NAD+ + 2 H2O
      R08045 2-Amino-4,6-dinitrotoluene + 3 NADH + 3 H+  2,4-Diamino-6-nitrotoluene + 3 NAD+ + 2 H2O
      R08046 4-Amino-2,6-dinitrotoluene + 3 NADH + 3 H+  2,4-Diamino-6-nitrotoluene + 3 NAD+ + 2 H2O
      R08047 4-Amino-2,6-dinitrotoluene + 2 NADH + 2 H+  4-Amino-2-hydroxylamino-6-nitrotoluene + 2 NAD+ + H2O
      R09230 2-Amino-4-nitrotoluene + 3 NADH + 3 H+  2,4-Diaminotoluene + 3 NAD+ + 2 H2O
      R09231 2,4-Dinitrotoluene + 3 NADH + 3 H+  2-Amino-4-nitrotoluene + 3 NAD+ + 2 H2O
      R09232 2,4-Dinitrotoluene + 3 NADH + 3 H+  4-Amino-2-nitrotoluene + 3 NAD+ + 2 H2O
      R09235 4-Amino-2-nitrotoluene + 3 NADH + 3 H+  2,4-Diaminotoluene + 3 NAD+ + 2 H2O
      R09240 2-Amino-4-nitrotoluene + 3 NADPH + 3 H+  2,4-Diaminotoluene + 3 NADP+ + 2 H2O
      R09241 2,4-Dinitrotoluene + 3 NADPH + 3 H+  2-Amino-4-nitrotoluene + 3 NADP+ + 2 H2O
      R09242 2,4-Dinitrotoluene + 3 NADPH + 3 H+  4-Amino-2-nitrotoluene + 3 NADP+ + 2 H2O
      R09243 4-Amino-2-nitrotoluene + 3 NADPH + 3 H+  2,4-Diaminotoluene + 3 NADP+ + 2 H2O
      R09288 3-Nitrophenol + 2 NADH + 2 H+  3-Hydroxyaminophenol + 2 NAD+ + H2O
      R13557 4-Nitrobenzoate + 2 NADPH + 2 H+  4-Hydroxylaminobenzoate + 2 NADP+ + H2O
  1.7.2 With a cytochrome as acceptor
    1.7.2.1
      R00783 Nitric oxide + H2O + Ferricytochrome c  Nitrite + Ferrocytochrome c + H+
      R00280 Acceptor + 2 Nitric oxide + 2 H2O  Reduced acceptor + 2 Nitrite
      R00784 Nitric oxide + H2O + Ferricytochrome c2  Nitrite + Ferrocytochrome c2 + H+
      R00785 Nitric oxide + H2O + Oxidized azurin  Nitrite + Reduced azurin + H+
    1.7.2.2
      R05712 Ammonia + 2 H2O + 6 Ferricytochrome c  Nitrite + 6 Ferrocytochrome c + 6 H+
    1.7.2.3
      R02560 Trimethylamine + 2 Ferricytochrome c + H2O  Trimethylamine N-oxide + 2 Ferrocytochrome c + 2 H+
    1.7.2.4
      R02804 Nitrogen + 2 Ferricytochrome c + H2O  Nitrous oxide + 2 Ferrocytochrome c + 2 H+
    1.7.2.5
      R00294 2 Nitric oxide + 2 Ferrocytochrome c + 2 H+  Nitrous oxide + 2 Ferricytochrome c + H2O
    1.7.2.6
      R10164 Hydroxylamine + H2O + 4 Ferricytochrome c  Nitrite + 4 Ferrocytochrome c + 5 H+
    1.7.2.7
      R09799 Nitric oxide + Ammonia + 3 Ferrocytochrome c  Hydrazine + H2O + 3 Ferricytochrome c
    1.7.2.8
      R07174 Hydrazine + 4 Ferricytochrome c  Nitrogen + 4 Ferrocytochrome c
    1.7.2.9
      R10165 Hydroxylamine + 3 Ferricytochrome c  Nitric oxide + 3 Ferrocytochrome c + 3 H+
  1.7.3 With oxygen as acceptor
    1.7.3.1
      R10388 Nitroalkane + H2O + Oxygen  Aldehyde + Nitrite + Hydrogen peroxide
      R10389 Nitroalkane + H2O + Oxygen  Ketone + Nitrite + Hydrogen peroxide
      R00799 Nitrite + Acetaldehyde + Hydrogen peroxide  Nitroethane + Oxygen + H2O
    1.7.3.2
      R03873 N-Acetylisatin  N-Acetylindoxyl + Oxygen
    1.7.3.3
      R02106 Urate + Oxygen + H2O  5-Hydroxyisourate + Hydrogen peroxide
      R07981 1,3,7-Trimethyluric acid + Oxygen + 2 H2O  3,6,8-Trimethylallantoin + CO2 + Hydrogen peroxide
    1.7.3.5
      R01609 3-Oxopropanoate + Nitrite + Hydrogen peroxide  3-aci-Nitropropanoate + Oxygen + H2O
    1.7.3.6
      R10230 Hydroxylamine + Oxygen  Nitrite + H2O + H+
      R10913 Hydroxylamine + 2 Ferricytochrome c  Nitroxyl + 2 Ferrocytochrome c + 2 H+
      R10914 Nitroxyl + 2 Ferrocytochrome c + Oxygen + H+  Nitrite + 2 Ferricytochrome c + H2O
    1.7.3.-
      R08606 Indole-3-acetaldehyde oxime  Indole-3-acetaldehyde
  1.7.5 With a quinone or similar compound as acceptor
    1.7.5.1
      R09497 Nitrate + Hydroquinone  Nitrite + Quinone + H2O
    1.7.5.2
      R09445 2 Nitric oxide + Menaquinol  Nitrous oxide + Menaquinone + H2O
  1.7.6 With a nitrogenous group as acceptor
    1.7.6.1
      R09751 3 Nitrite  2 Nitric oxide + Nitrate + H2O
  1.7.7 With an iron-sulfur protein as acceptor
    1.7.7.1
      R00790 Ammonia + 2 H2O + 6 Oxidized ferredoxin  Nitrite + 6 Reduced ferredoxin + 6 H+
    1.7.7.2
      R00791 Nitrite + H2O + 2 Oxidized ferredoxin  Nitrate + 2 Reduced ferredoxin
  1.7.99 With unknown physiological acceptors
    1.7.99.1
      R00284 Acceptor + Ammonia + H2O  Hydroxylamine + Reduced acceptor
      R00143 Ammonia + NAD+ + H2O  Hydroxylamine + NADH + H+
    1.7.99.-
      R00798 Nitrite + Acceptor + H2O  Nitrate + Reduced acceptor
      R01106 2 Ferricytochrome c + Nitrite + H2O  Nitrate + 2 Ferrocytochrome c + 2 H+
      R02165 Ubiquinol + Nitrate  Ubiquinone + Nitrite + H2O
1.8 Acting on a sulfur group of donors
  1.8.1 With NAD+ or NADP+ as acceptor
    1.8.1.2
      R00858 Hydrogen sulfide + 3 NADP+ + 3 H2O  Sulfite + 3 NADPH + 3 H+
    1.8.1.4
      R08550 [Protein]-N6-[(R)-dihydrolipoyl]-L-lysine + NAD+  Protein N6-(lipoyl)lysine + NADH + H+
      R01698 Dihydrolipoamide + NAD+  Lipoamide + NADH + H+
      R03815 Dihydrolipoylprotein + NAD+  Lipoylprotein + NADH + H+
      R07618 Enzyme N6-(dihydrolipoyl)lysine + NAD+  Enzyme N6-(lipoyl)lysine + NADH + H+
    1.8.1.5
      R05713 Coenzyme M + Acetoacetate + NADP+  2-Oxopropyl-CoM + CO2 + NADPH + H+
    1.8.1.6
      R00892 2 L-Cysteine + NAD+  L-Cystine + H+ + NADH
    1.8.1.7
      R00115 2 Glutathione + NADP+  Glutathione disulfide + NADPH + H+
      R00094 2 Glutathione + NAD+  Glutathione disulfide + NADH + H+
    1.8.1.8
      R03913 Protein dithiol + NAD+  Protein disulfide + NADH + H+
      R03914 Protein dithiol + NADP+  Protein disulfide + NADPH + H+
    1.8.1.9
      R02016 Thioredoxin + NADP+  Thioredoxin disulfide + NADPH + H+
      R00900 L-Cysteine + Glutathione + NADP+  S-Glutathionyl-L-cysteine + NADPH
      R03596 Hydrogen selenide + 3 NADP+ + 3 H2O  Selenite + 3 NADPH + 5 H+
      R09372 2 NADPH + 2 H+ + Methylselenic acid  2 NADP+ + 2 H2O + Methaneselenol
    1.8.1.10
      R05714 CoA + Glutathione + NADP+  CoA-glutathione + NADPH + H+
      R00900 L-Cysteine + Glutathione + NADP+  S-Glutathionyl-L-cysteine + NADPH
    1.8.1.11
      R03761 Asparagusate + NADH + H+  3-Sulfanyl-2-(sulfanylmethyl)propanoate + NAD+
    1.8.1.12
      R03821 Trypanothione + NADP+  Trypanothione disulfide + NADPH + H+
      R08356 Bis(glutathionyl)spermine + NADP+  Bis(glutathionyl)spermine disulfide + NADPH + H+
      R08357 Homotrypanothione + NADP+  Homotrypanothione disulfide + NADPH + H+
    1.8.1.13
      R02742 2 gamma-L-Glutamyl-L-cysteine + NADP+  Bis-gamma-glutamylcystine + NADPH + H+
    1.8.1.14
      R07175 2 CoA + NADP+  CoA-disulfide + NADPH + H+
    1.8.1.15
      R05715 2 Mycothiol + NAD+  Mycothione + NADH + H+
      R05716 2 Mycothiol + NADP+  Mycothione + NADPH + H+
      R06289 2 Mycothiol + NAD+  Mycothione + NADH + H+
      R06290 2 Mycothiol + NADP+  Mycothione + NADPH + H+
    1.8.1.16
      R09561 2 Glutathione amide + NAD+  Glutathione amide disulfide + NADH + H+
    1.8.1.17
      R09498 Dimethyl sulfoxide + H2O + NAD+  Dimethyl sulfone + NADH + H+
    1.8.1.18
      R10419 Hydrogen sulfide + NAD+  Sulfur + NADH + H+
      R10438 Hydrogen sulfide + NADP+  Sulfur + NADPH + H+
    1.8.1.19
      R10512 Hydrogen sulfide + Polysulfide(n) + NADP+  Polysulfide(n+1) + NADPH + H+
    1.8.1.20
      R11876 2 4-Sulfanylbutanoate + NAD+  4,4'-Disulfanediyldibutanoate + NADH + H+
    1.8.1.21
      R12457 2 Methanethiol + NAD+  Dimethyl disulfide + NADH + H+
    1.8.1.22
      R00861 Protein-trisulfide + NAD+ + 3 H2O  Protein dithiol + Sulfite + NADH + H+
      R00295 Trithionate + HO- + NAD+ + 2 H2O  3 HSO3- + NADH + H+
      R08035 2,4-Diamino-6-hydroxylaminotoluene  2,4,6-Triaminotoluene
    1.8.1.-
      R12959 Hypotaurine + NADPH + H+ + Oxygen  Taurine + NADP+ + H2O
  1.8.2 With a cytochrome as acceptor
    1.8.2.1
      R00528 Sulfite + H2O + 2 Ferricytochrome c  Sulfate + 2 Ferrocytochrome c + 2 H+
    1.8.2.2
      R00029 2 Thiosulfate + 2 Ferricytochrome c  Tetrathionate + 2 Ferrocytochrome c
    1.8.2.3
      R09499 Hydrogen sulfide + 2 Ferricytochrome c  Sulfur + 2 Ferrocytochrome c + 2 H+
    1.8.2.4
      R09500 Dimethyl sulfide + 2 Ferricytochrome c2 + H2O  Dimethyl sulfoxide + 2 Ferrocytochrome c2 + 2 H+
    1.8.2.5
      R11606 Sulfite + Hydrogen sulfide + 2 Ferricytochrome c3  Thiosulfate + 2 Ferrocytochrome c3
    1.8.2.6
      R11971 [SoxY protein]-S-disulfanyl-L-cysteine + 6 Ferricytochrome c + 3 H2O  [SoxY protein]-S-sulfosulfanyl-L-cysteine + 6 Ferrocytochrome c + 6 H+
    1.8.2.7
      R12631 Thiocyanate + 2 Ferricytochrome c + H2O  Cyanate + Sulfur + 2 Ferrocytochrome c + H+
  1.8.3 With oxygen as acceptor
    1.8.3.1
      R00533 Sulfite + Oxygen + H2O  Sulfate + Hydrogen peroxide
    1.8.3.2
      R00057 Oxygen + 2 R'C(R)SH  R'C(R)S-S(R)CR' + Hydrogen peroxide
    1.8.3.3
      R00120 Oxygen + 2 Glutathione  Glutathione disulfide + Hydrogen peroxide
    1.8.3.4
      R01851 Methanethiol + Oxygen + H2O  Hydrogen sulfide + Formaldehyde + Hydrogen peroxide
    1.8.3.5
      R07360 Prenyl-L-cysteine + Oxygen + H2O  Prenal + L-Cysteine + Hydrogen peroxide
      R09562 Farnesylcysteine + Oxygen + H2O  2-trans,6-trans-Farnesal + L-Cysteine + Hydrogen peroxide
    1.8.3.6
      R09562 Farnesylcysteine + Oxygen + H2O  2-trans,6-trans-Farnesal + L-Cysteine + Hydrogen peroxide
    1.8.3.7
      R11878 [Sulfatase]-L-cysteine + Oxygen + 2 Thiol  [Sulfatase]-3-oxo-L-alanine + Hydrogen sulfide + Oxidized thiol-containing reductant + H2O
  1.8.4 With a disulfide as acceptor
    1.8.4.1
      R01110 Homocystine + 2 Glutathione  Glutathione disulfide + 2 Homocysteine
      R01292 L-Homocystine + 2 Glutathione  2 L-Homocysteine + Glutathione disulfide
    1.8.4.2
      R03915 Protein dithiol + Glutathione disulfide  Protein disulfide + 2 Glutathione
      R02824 Insulin + 2 Glutathione  Reduced insulin + Glutathione disulfide
    1.8.4.3
      R01111 CoA + Glutathione disulfide  CoA-glutathione + Glutathione
      R02409 L-Cystine + Sulfate  S-Sulfo-L-cysteine + L-Cysteine
      R04860 S-Glutathionyl-L-cysteine + Sulfate  S-Sulfo-L-cysteine + Glutathione
    1.8.4.4
      R01109 Cystine + 2 Glutathione  Glutathione disulfide + 2 Cysteine
      R01113 L-Cystine + 2 Glutathione  Glutathione disulfide + 2 L-Cysteine
    1.8.4.7
      R04039 [Xanthine dehydrogenase] + Glutathione disulfide  [Xanthine oxidase] + 2 Glutathione
    1.8.4.8
      R02021 Thioredoxin + 3'-Phosphoadenylyl sulfate  Thioredoxin disulfide + Sulfite + Adenosine 3',5'-bisphosphate
    1.8.4.9
      R05717 AMP + Sulfite + Glutathione disulfide  Adenylyl sulfate + 2 Glutathione
    1.8.4.10
      R07176 AMP + Sulfite + Thioredoxin disulfide  Adenylyl sulfate + Thioredoxin
    1.8.4.11
      R04120 Peptide-L-methionine + Thioredoxin disulfide + H2O  Peptide-L-methionine (S)-S-oxide + Thioredoxin
      R07606 L-Methionine + Thioredoxin disulfide + H2O  L-Methionine (S)-S-oxide + Thioredoxin
    1.8.4.12
      R07607 Peptide-L-methionine + Thioredoxin disulfide + H2O  Peptide-L-methionine (R)-S-oxide + Thioredoxin
    1.8.4.13
      R07606 L-Methionine + Thioredoxin disulfide + H2O  L-Methionine (S)-S-oxide + Thioredoxin
      R02025 L-Methionine + Thioredoxin disulfide + H2O  L-Methionine S-oxide + Thioredoxin
    1.8.4.14
      R07608 L-Methionine + Thioredoxin disulfide + H2O  L-Methionine (R)-S-oxide + Thioredoxin
      R02025 L-Methionine + Thioredoxin disulfide + H2O  L-Methionine S-oxide + Thioredoxin
    1.8.4.17
      R13542 [Protein]-S-sulfanyl-L-cysteine + 2 Protein N6-(lipoyl)lysine + 3 H2O  [Protein]-L-cysteine + 2 [Protein]-N6-[(R)-dihydrolipoyl]-L-lysine + Sulfite
  1.8.5 With a quinone or similar compound as acceptor
    1.8.5.1
      R01108 Dehydroascorbate + 2 Glutathione  Glutathione disulfide + Ascorbate
    1.8.5.2
      R07177 2 Thiosulfate + Decylubiquinone  Tetrathionate + Decylubiquinol
    1.8.5.3
      R09501 Dimethyl sulfide + Menaquinone + H2O  Dimethyl sulfoxide + Menaquinol
    1.8.5.4
      R10152 n Hydrogen sulfide + n Quinone  Polysulfide + n Hydroquinone
    1.8.5.5
      R11488 Sulfite + Hydrogen sulfide + Quinone  Thiosulfate + Hydroquinone
      R10149 Thiosulfate + Menaquinol  Sulfite + Hydrogen sulfide + Menaquinone
    1.8.5.6
      R11487 Sulfite + Quinone + H2O  Sulfate + Hydroquinone
    1.8.5.7
      R11659 2-(Glutathione-S-yl)-hydroquinone + Glutathione  Glutathione disulfide + Hydroquinone
    1.8.5.8
      R11929 Hydrogen sulfide + Glutathione + Quinone  S-Sulfanylglutathione + Hydroquinone
    1.8.5.10
      R13227 Hydrogen sulfide + Protein dithiol + 2 p-Benzoquinone  Protein-trisulfide + 2 Hydroquinone
  1.8.7 With an iron-sulfur protein as acceptor
    1.8.7.1
      R00859 Hydrogen sulfide + 6 Oxidized ferredoxin + 3 H2O  Sulfite + 6 Reduced ferredoxin + 6 H+
      R03600 Hydrogen selenide + 6 Oxidized ferredoxin + 3 H2O  Selenite + 6 Reduced ferredoxin + 8 H+
    1.8.7.2
      R09502 2 Reduced ferredoxin + Thioredoxin disulfide + 2 H+  2 Oxidized ferredoxin + Thioredoxin
    1.8.7.3
      R11931 Coenzyme B + Coenzyme M + 2 Oxidized ferredoxin  Coenzyme M 7-mercaptoheptanoylthreonine-phosphate heterodisulfide + 2 Reduced ferredoxin + 2 H+
  1.8.98 With other, known, physiological acceptors
    1.8.98.1
      R04540 Coenzyme M 7-mercaptoheptanoylthreonine-phosphate heterodisulfide + Dihydromethanophenazine  Coenzyme B + Coenzyme M + Methanophenazine
    1.8.98.3
      R10803 Hydrogen sulfide + 3 Coenzyme F420 + 3 H2O  Sulfite + 3 Reduced coenzyme F420
    1.8.98.4
      R11928 Coenzyme B + Coenzyme M + 2 Coenzyme F420 + 2 Reduced ferredoxin + 2 H+  Coenzyme M 7-mercaptoheptanoylthreonine-phosphate heterodisulfide + 2 Reduced coenzyme F420 + 2 Oxidized ferredoxin
    1.8.98.5
      R11943 Coenzyme B + Coenzyme M + 2 Reduced ferredoxin + 2 H+  Coenzyme M 7-mercaptoheptanoylthreonine-phosphate heterodisulfide + 2 Oxidized ferredoxin + 2 Hydrogen
    1.8.98.6
      R11944 Coenzyme B + Coenzyme M + 2 Reduced ferredoxin + 2 CO2 + 2 H+  Coenzyme M 7-mercaptoheptanoylthreonine-phosphate heterodisulfide + 2 Oxidized ferredoxin + 2 Formate
    1.8.98.8
      R13529 Thioredoxin + Coenzyme F420  Thioredoxin disulfide + Reduced coenzyme F420
  1.8.99 With unknown physiological acceptors
    1.8.99.2
      R00860 Sulfite + Acceptor + AMP  Adenylyl sulfate + Reduced acceptor
      R04927 2 Ferricytochrome c + Selenite + AMP  2 Ferrocytochrome c + Adenylyl selenate
      R08553 AMP + Sulfite + FAD  Adenylyl sulfate + FADH2
    1.8.99.-
      R03597 Hydrogen selenide + 3 Acceptor + 3 H2O  Selenite + 3 Reduced acceptor + 2 H+
1.9 Acting on a heme group of donors
  1.9.6 With a nitrogenous group as acceptor
    1.9.6.1
      R03071 2 Ferrocytochrome + Nitrate  2 Ferricytochrome + Nitrite + H2O
      R00792 Nitrate + 2 Ferrocytochrome b  Nitrite + H2O + 2 Ferricytochrome b
1.10 Acting on diphenols and related substances as donors
  1.10.1 With NAD+ or NADP+ as acceptor
    1.10.1.1
      R04059 (+/-)-trans-Acenaphthene-1,2-diol + 2 NADP+  Acenaphthenequinone + 2 NADPH + 2 H+
  1.10.3 With oxygen as acceptor
    1.10.3.1
      R00058 Oxygen + 2 Catechol  2 o-Benzoquinone + 2 H2O
      R00031 Oxygen + 2 L-Tyrosine  2 3,4-Dihydroxy-L-phenylalanine
      R00045 Oxygen + 2 3,4-Dihydroxy-L-phenylalanine  2 Dopaquinone + 2 H2O
      R00080 4 Catechol + 3 Oxygen  6 H2O + 2 Dibenzo[1,4]dioxin-2,3-dione
      R02078 3,4-Dihydroxy-L-phenylalanine + L-Tyrosine + Oxygen  Dopaquinone + 3,4-Dihydroxy-L-phenylalanine + H2O
    1.10.3.2
      R00083 Oxygen + 4 Benzenediol  4 Semiquinone + 2 H2O
    1.10.3.3
      R00068 Oxygen + 2 Ascorbate  2 Dehydroascorbate + 2 H2O
    1.10.3.4
      R00074 4 2-Aminophenol + 3 Oxygen  2 2-Aminophenoxazin-3-one + 6 H2O
      R08762 2 2-Aminophenol + Oxygen  2 6-Iminocyclohexa-2,4-dienone + 2 H2O
      R08763 2 6-Iminocyclohexa-2,4-dienone + Acceptor  2-Aminophenoxazin-3-one + Reduced acceptor
    1.10.3.5
      R02666 3-Hydroxyanthranilate + Oxygen  6-Imino-5-oxocyclohexa-1,3-dienecarboxylate + Hydrogen peroxide
    1.10.3.6
      R03736 Rifamycin B + Oxygen  Rifamycin O + Hydrogen peroxide
    1.10.3.9
      R09503 2 H2O + 2 Plastoquinone + 4 hn  Oxygen + 2 Plastoquinol
    1.10.3.11
      R09504 2 Ubiquinol + Oxygen  2 Ubiquinone + 2 H2O
    1.10.3.15
      R10720 2 3-Amino-4-hydroxybenzoate + Acetylcysteine + 2 Oxygen  Grixazone B + 4 H2O + CO2
    1.10.3.16
      R11489 (1R,6R)-1,4,5,5a,6,9-Hexahydrophenazine-1,6-dicarboxylate + Oxygen  (1R,10aS)-1,4,10,10a-Tetrahydrophenazine-1,6-dicarboxylate + Hydrogen peroxide
      R11490 (1R,10aS)-1,4,10,10a-Tetrahydrophenazine-1,6-dicarboxylate + Oxygen  (5aS)-5,5a-Dihydrophenazine-1,6-dicarboxylate + Hydrogen peroxide
      R11491 (1R,10aS)-1,4,10,10a-Tetrahydrophenazine-1-carboxylate + Oxygen  (10aS)-10,10a-Dihydrophenazine-1-carboxylate + Hydrogen peroxide
      R11492 (1R)-1,4,5,10-Tetrahydrophenazine-1-carboxylate + Oxygen  5,10-Dihydrophenazine-1-carboxylate + Hydrogen peroxide
    1.10.3.17
      R12508 2 Oxygen + Ubiquinol  2 Superoxide + Ubiquinone + 2 H+
    1.10.3.18
      R13612 4 (R)-Torosachrysone + Oxygen  2 Phlegmacin + 2 H2O
    1.10.3.-
      R08828 2 Dopaxanthin + Oxygen  2 Dopaxanthin quinone + 2 H2O
      R08832 2 Dopamine + Oxygen  2 Dopamine quinone + 2 H2O
  1.10.5 With a quinone or related compound as acceptor
    1.10.5.1
      R07361 1-(beta-D-Ribofuranosyl)-1,4-dihydronicotinamide + Quinone  Nicotinamide-beta-riboside + Hydroquinone
1.11 Acting on a peroxide as acceptor
  1.11.1 Peroxidases
    1.11.1.1
      R00090 Hydrogen peroxide + NADH + H+  NAD+ + 2 H2O
    1.11.1.2
      R00113 Hydrogen peroxide + NADPH + H+  NADP+ + 2 H2O
    1.11.1.3
      R01703 Hexadecanoic acid + 2 Hydrogen peroxide  Pentadecanal + CO2 + 3 H2O
    1.11.1.5
      R00017 Hydrogen peroxide + 2 Ferrocytochrome c  2 Ferricytochrome c + 2 H2O
    1.11.1.6
      R00009 2 Hydrogen peroxide  Oxygen + 2 H2O
      R00602 Methanol + Hydrogen peroxide  Formaldehyde + 2 H2O
      R02670 2 3-Hydroxyanthranilate + 4 Oxygen  Cinnavalininate + 2 Superoxide + 2 Hydrogen peroxide + 2 H+
    1.11.1.7
      R03532 Reduced acceptor + Hydrogen peroxide  Acceptor + 2 H2O
      R00602 Methanol + Hydrogen peroxide  Formaldehyde + 2 H2O
      R02596 Coniferyl alcohol  Guaiacyl lignin
      R03919 Sinapyl alcohol  Syringyl lignin
      R04007 4-Coumaryl alcohol  p-Hydroxyphenyl lignin
      R07443 5-Hydroxyconiferyl alcohol  5-Hydroxy-guaiacyl lignin
    1.11.1.8
      R02810 2 Iodide + Hydrogen peroxide + 2 H+  Iodine + 2 H2O
      R08522 [Thyroglobulin]-3,5-diiodo-L-tyrosine + [Thyroglobulin]-3-iodo-L-tyrosine + Hydrogen peroxide  Thyroglobulin triiodothyronine + Thyroglobulin dehydroalanine + 2 H2O
      R08523 2 [Thyroglobulin]-3,5-diiodo-L-tyrosine + Hydrogen peroxide  [Thyroglobulin]-L-thyroxine + Thyroglobulin dehydroalanine + 2 H2O
      R03208 2 3,5-Diiodo-L-tyrosine + Hydrogen peroxide  Thyroxine + Dehydroalanine + 2 H2O
      R03539 Hydroiodic acid + 3-Iodo-L-tyrosine  Iodine + L-Tyrosine
      R03953 3-Iodo-L-tyrosine + 3,5-Diiodo-L-tyrosine + Hydrogen peroxide  Triiodothyronine + Dehydroalanine + 2 H2O
      R03973 Hydroiodic acid + 3,5-Diiodo-L-tyrosine  3-Iodo-L-tyrosine + Iodine
      R08520 [Thyroglobulin]-L-tyrosine + Iodine  [Thyroglobulin]-3-iodo-L-tyrosine + Hydroiodic acid
      R08521 [Thyroglobulin]-3-iodo-L-tyrosine + Iodine  [Thyroglobulin]-3,5-diiodo-L-tyrosine + Hydroiodic acid
    1.11.1.9
      R00274 Hydrogen peroxide + 2 Glutathione  Glutathione disulfide + 2 H2O
    1.11.1.10
      R00052 Hydrogen peroxide + Alkane + Hydrochloric acid  RCl + 2 H2O
    1.11.1.11
      R00644 Ascorbate + Hydrogen peroxide  Dehydroascorbate + 2 H2O
      R03186 2 Monodehydroascorbate  Dehydroascorbate + Ascorbate
      R09540 2 Ascorbate + Hydrogen peroxide  2 Monodehydroascorbate + 2 H2O
    1.11.1.12
      R03167 Lipid hydroperoxide + 2 Glutathione  Lipid + Glutathione disulfide + 2 H2O
      R07034 2 Glutathione + 5(S)-HPETE  Glutathione disulfide + 5(S)-HETE + H2O
      R07035 2 Glutathione + 15(S)-HPETE  Glutathione disulfide + (15S)-15-Hydroxy-5,8,11-cis-13-trans-eicosatetraenoate + H2O
      R13043 2 Glutathione + 12(S)-HPETE  Glutathione disulfide + 12(S)-HETE + H2O
    1.11.1.13
      R00011 2 Manganese(2+) + Hydrogen peroxide + 2 H+  2 Manganese(3+) + 2 H2O
    1.11.1.14
      R11501 1-(3,4-Dimethoxyphenyl)-2-(2-methoxyphenoxy)propane-1,3-diol + Hydrogen peroxide  Veratraldehyde + o-Methoxyphenol + Glycolaldehyde + H2O
      R11502 2 (3,4-Dimethoxyphenyl)methanol + Hydrogen peroxide  2 (3,4-Dimethoxyphenyl)methanol radical + 2 H2O
      R04461 1,2-Bis(3,4-dimethoxyphenyl)propane-1,3-diol + Hydrogen peroxide  Veratraldehyde + 1-(3,4-Dimethoxyphenyl)ethane-1,2-diol + H2O
    1.11.1.16
      R00011 2 Manganese(2+) + Hydrogen peroxide + 2 H+  2 Manganese(3+) + 2 H2O
      R11503 1-(4-Hydroxy-3-methoxyphenyl)-2-(2-methoxyphenoxy)propane-1,3-diol + Hydrogen peroxide  4-Hydroxy-3-methoxy-benzaldehyde + o-Methoxyphenol + Glycolaldehyde + H2O
      R07612 Reactive black 5 + Hydrogen peroxide  Oxidized reactive black 5 + 2 H2O
    1.11.1.17
      R09563 2 Glutathione amide + Hydrogen peroxide  Glutathione amide disulfide + 2 H2O
    1.11.1.18
      R09505 Alkane + Hydrobromic acid + Hydrogen peroxide  RBr + 2 H2O
    1.11.1.19
      R10915 Reactive Blue 5 + 2 Hydrogen peroxide  Phthalate + 2,2'-Disulfonyl azobenzene + 3-[(4-Amino-6-chloro-1,3,5-triazin-2-yl)amino]benzenesulfonate + 2 H2O
    1.11.1.20
      R09506 Thioredoxin + Prostaglandin H2  Thioredoxin disulfide + Prostaglandin F2alpha
    1.11.1.21
      R00009 2 Hydrogen peroxide  Oxygen + 2 H2O
      R03532 Reduced acceptor + Hydrogen peroxide  Acceptor + 2 H2O
      R00602 Methanol + Hydrogen peroxide  Formaldehyde + 2 H2O
      R00698 L-Phenylalanine + Oxygen  2-Phenylacetamide + CO2
      R02596 Coniferyl alcohol  Guaiacyl lignin
      R02670 2 3-Hydroxyanthranilate + 4 Oxygen  Cinnavalininate + 2 Superoxide + 2 Hydrogen peroxide + 2 H+
      R03919 Sinapyl alcohol  Syringyl lignin
      R04007 4-Coumaryl alcohol  p-Hydroxyphenyl lignin
      R07443 5-Hydroxyconiferyl alcohol  5-Hydroxy-guaiacyl lignin
      R11906 Isoniazid + Hydrogen peroxide  Isonicotinoyl radical + Diimine + 2 H2O
    1.11.1.23
      R08863 (S)-2-Hydroxypropylphosphonate + Hydrogen peroxide  Fosfomycin + 2 H2O
    1.11.1.24
      R12570 Thioredoxin + ROOH  Thioredoxin disulfide + H2O + ROH
    1.11.1.25
      R12571 Glutaredoxin + ROOH  Glutaredoxin disulfide + H2O + ROH
    1.11.1.26
      R12579 NADH + ROOH + H+  NAD+ + H2O + ROH
    1.11.1.27
      R12578 2 Glutathione + ROOH  Glutathione disulfide + H2O + ROH
    1.11.1.28
      R12602 [Protein]-N6-[(R)-dihydrolipoyl]-L-lysine + ROOH  Protein N6-(lipoyl)lysine + H2O + ROH
      R12603 Enzyme N6-(dihydrolipoyl)lysine + ROOH  Enzyme N6-(lipoyl)lysine + H2O + ROH
    1.11.1.-
      R08360 Tryparedoxin + ROOH  Tryparedoxin disulfide + H2O + ROH
      R08362 Trypanothione + ROOH  Trypanothione disulfide + H2O + ROH
  1.11.2 Peroxygenases
    1.11.2.1
      R09507 Alkane + Hydrogen peroxide  ROH + H2O
    1.11.2.2
      R09564 Cl- + Hydrogen peroxide + H+  Hypochlorous acid + H2O
      R11906 Isoniazid + Hydrogen peroxide  Isonicotinoyl radical + Diimine + 2 H2O
    1.11.2.3
      R09462 (9Z)-Octadecenoic acid + Lipid hydroperoxide  9,10-Epoxystearate + Alcohol
      R09463 18-Hydroxyoleate + Lipid hydroperoxide  9,10-Epoxy-18-hydroxystearate + Alcohol
    1.11.2.4
      R09740 Fatty acid + Hydrogen peroxide  alpha-Hydroxy fatty acid + H2O
      R09741 Fatty acid + Hydrogen peroxide  3-Hydroxy fatty acid + H2O
    1.11.2.5
      R10721 3-Methyl-L-tyrosine + Hydrogen peroxide  3-Hydroxy-5-methyl-L-tyrosine + H2O
    1.11.2.6
      R12611 L-Tyrosine + Hydrogen peroxide  3,4-Dihydroxy-L-phenylalanine + H2O
    1.11.2.7
      R13491 2 (R)-Torosachrysone + Hydrogen peroxide  Phlegmacin + 2 H2O
    1.11.2.8
      R13492 L-Tryptophan + Hydrogen peroxide  5-Hydroxy-L-tryptophan + H2O
1.12 Acting on hydrogen as donor
  1.12.1 With NAD+ or NADP+ as acceptor
    1.12.1.2
      R00700 Hydrogen + NAD+  NADH + H+
    1.12.1.3
      R07181 Hydrogen + NADP+  NADPH + H+
    1.12.1.4
      R09508 2 Hydrogen + NAD+ + 2 Oxidized ferredoxin  5 H+ + NADH + 2 Reduced ferredoxin
    1.12.1.5
      R00700 Hydrogen + NAD+  NADH + H+
      R07181 Hydrogen + NADP+  NADPH + H+
  1.12.2 With a cytochrome as acceptor
    1.12.2.1
      R04015 2 Ferricytochrome c3 + Hydrogen  2 Ferrocytochrome c3 + 2 H+
    1.12.2.-
      R09095 Methanophenazine + Hydrogen  Dihydromethanophenazine
  1.12.5 With a quinone or similar compound as acceptor
    1.12.5.1
      R02965 Menaquinone + Hydrogen  Menaquinol
  1.12.7 With an iron-sulfur protein as acceptor
    1.12.7.2
      R00019 2 Reduced ferredoxin + 2 H+  Hydrogen + 2 Oxidized ferredoxin
  1.12.98 With other, known, physiological acceptors
    1.12.98.1
      R03025 Coenzyme F420 + Hydrogen  Reduced coenzyme F420
    1.12.98.2
      R04455 5,10-Methenyltetrahydromethanopterin + Hydrogen  5,10-Methylenetetrahydromethanopterin + H+
    1.12.98.3
      R09095 Methanophenazine + Hydrogen  Dihydromethanophenazine
    1.12.98.4
      R10390 Hydrogen + Polysulfide(n)  Hydrogen sulfide + Polysulfide(n-1)
  1.12.99 With unknown physiological acceptors
    1.12.99.6
      R07182 Hydrogen + Acceptor  Reduced acceptor
      R08034 2,4-Diamino-6-nitrotoluene  2,4-Diamino-6-hydroxylaminotoluene
    1.12.99.-
      R00019 2 Reduced ferredoxin + 2 H+  Hydrogen + 2 Oxidized ferredoxin
1.13 Acting on single donors with incorporation of molecular oxygen (oxygenases)
  1.13.11 With incorporation of two atoms of oxygen
    1.13.11.1
      R00817 Catechol + Oxygen  cis,cis-Muconate
      R04258 4-Chlorocatechol + Oxygen  3-Chloro-cis,cis-muconate
      R05299 4-Methylcatechol + Oxygen  3-Methyl-cis,cis-hexadienedioate
      R08114 3-Fluorocatechol + Oxygen  2-Fluoro-cis,cis-muconate
      R08115 4-Fluorocatechol + Oxygen  3-Fluoro-cis,cis-muconate
      R09134 Tetrachlorocatechol + Oxygen  Tetrachloro-cis,cis-muconate
    1.13.11.2
      R00816 Catechol + Oxygen  2-Hydroxymuconate semialdehyde
      R04089 2,3-Dihydroxytoluene + Oxygen  2-Hydroxy-6-keto-2,4-heptadienoate
      R05295 4-Methylcatechol + Oxygen  2-Hydroxy-5-methyl-cis,cis-muconic semialdehyde
      R05404 3-Vinylcatechol + Oxygen  2-Hydroxy-6-oxoocta-2,4,7-trienoate
      R05406 4-Chlorocatechol + Oxygen  5-Chloro-2-hydroxymuconic semialdehyde
      R07795 3-Sulfocatechol + Oxygen + H2O  2-Hydroxymuconate + Sulfite
    1.13.11.3
      R01631 3,4-Dihydroxybenzoate + Oxygen  3-Carboxy-cis,cis-muconate
      R03549 Gallate + Oxygen  2-Pyrone-4,6-dicarboxylate + H2O
    1.13.11.4
      R02656 2,5-Dihydroxybenzoate + Oxygen  Maleylpyruvate
    1.13.11.5
      R02519 Homogentisate + Oxygen  4-Maleylacetoacetate
    1.13.11.6
      R02665 3-Hydroxyanthranilate + Oxygen  2-Amino-3-carboxymuconate semialdehyde
    1.13.11.8
      R01632 3,4-Dihydroxybenzoate + Oxygen  4-Carboxy-2-hydroxymuconate semialdehyde
      R03550 Gallate + Oxygen  (1E,3E)-4-Hydroxybuta-1,3-diene-1,2,4-tricarboxylate
      R04280 3-O-Methylgallate + Oxygen  2-Pyrone-4,6-dicarboxylate + Methanol
      R09272 3-O-Methylgallate + Oxygen  4-Carboxy-2-hydroxy-6-methoxy-6-oxohexa-2,4-dienoate
      R09565 Gallate + Oxygen  (1E)-4-Oxobut-1-ene-1,2,4-tricarboxylate
    1.13.11.9
      R09125 2,5-Dihydroxypyridine + Oxygen  N-Formylmaleamic acid
    1.13.11.10
      R03253 7,8-Dihydroxykynurenate + Oxygen  5-(3'-Carboxy-3'-oxopropenyl)-4,6-dihydroxypicolinate
    1.13.11.11
      R00678 L-Tryptophan + Oxygen  L-Formylkynurenine
    1.13.11.12
      R03626 Linoleate + Oxygen  (9Z,11E)-(13S)-13-Hydroperoxyoctadeca-9,11-dienoic acid
      R07869 (9Z,12Z,15Z)-Octadecatrienoic acid + Oxygen  13(S)-HPOT
      R07864 (9Z,12Z,15Z)-Octadecatrienoic acid + Oxygen  9(S)-HPOT
    1.13.11.14
      R01507 2,3-Dihydroxybenzoate + Oxygen  3-Carboxy-2-hydroxymuconate semialdehyde
    1.13.11.15
      R03303 3,4-Dihydroxyphenylacetate + Oxygen  2-Hydroxy-5-carboxymethylmuconate semialdehyde
    1.13.11.16
      R04376 3-(2,3-Dihydroxyphenyl)propanoate + Oxygen  2-Hydroxy-6-oxonona-2,4-diene-1,9-dioate
      R06788 trans-2,3-Dihydroxycinnamate + Oxygen  2-Hydroxy-6-ketononatrienedioate
    1.13.11.17
      R02338 Indole + Oxygen  2-Formylaminobenzaldehyde
    1.13.11.18
      R08678 S-Sulfanylglutathione + Oxygen + H2O  Glutathione + Sulfite
      R11946 S-Sulfanylglutathione + Oxygen  S-Sulfinatoglutathione
      R11947 S-Sulfinatoglutathione + H2O  Glutathione + Sulfite
    1.13.11.19
      R02467 Cysteamine + Oxygen  Hypotaurine
    1.13.11.20
      R00893 L-Cysteine + Oxygen  3-Sulfino-L-alanine
    1.13.11.22
      R03365 Caffeate + Oxygen  3-(2-Carboxyethenyl)-cis,cis-muconate
    1.13.11.23
      R00983 2,3-Dihydroxyindole + Oxygen  Anthranilate + CO2
    1.13.11.24
      R02156 Quercetin + Oxygen  2-Protocatechoylphloroglucinolcarboxylate + CO
    1.13.11.25
      R04597 3,4-Dihydroxy-9,10-secoandrosta-1,3,5(10)-triene-9,17-dione + Oxygen  3-Hydroxy-5,9,17-trioxo-4,5:9,10-disecoandrosta-1(10),2-dien-4-oate
    1.13.11.26
      R04032 Peptide tryptophan + Oxygen  Peptide formylkynurenine
    1.13.11.27
      R02521 3-(4-Hydroxyphenyl)pyruvate + Oxygen  Homogentisate + CO2
      R01372 Phenylpyruvate + Oxygen  2-Hydroxyphenylacetate + CO2
    1.13.11.28
      R01506 2,3-Dihydroxybenzoate + Oxygen  2-Carboxy-cis,cis-muconate
    1.13.11.29
      R02075 3,4-Dihydroxy-L-phenylalanine + Oxygen  4-(L-Alanin-3-yl)-2-hydroxy-cis,cis-muconate 6-semialdehyde
      R04598 Stizolobate + NADH + H+  4-(L-Alanin-3-yl)-2-hydroxy-cis,cis-muconate 6-semialdehyde + NAD+
      R04599 Stizolobate + NADPH + H+  4-(L-Alanin-3-yl)-2-hydroxy-cis,cis-muconate 6-semialdehyde + NADP+
    1.13.11.30
      R02076 3,4-Dihydroxy-L-phenylalanine + Oxygen  5-(L-Alanin-3-yl)-2-hydroxy-cis,cis-muconate 6-semialdehyde
      R04600 Stizolobinate + NADH + H+  5-(L-Alanin-3-yl)-2-hydroxy-cis,cis-muconate 6-semialdehyde + NAD+
      R04601 Stizolobinate + NADPH + H+  5-(L-Alanin-3-yl)-2-hydroxy-cis,cis-muconate 6-semialdehyde + NADP+
    1.13.11.31
      R01596 Arachidonate + Oxygen  12(S)-HPETE
    1.13.11.33
      R01593 Arachidonate + Oxygen  15(S)-HPETE
      R03626 Linoleate + Oxygen  (9Z,11E)-(13S)-13-Hydroperoxyoctadeca-9,11-dienoic acid
    1.13.11.34
      R01595 Arachidonate + Oxygen  5(S)-HPETE
      R03058 5(S)-HPETE  Leukotriene A4 + H2O
      R08527 Arachidonate + Oxygen  Leukotriene A4 + H2O
    1.13.11.35
      R03246 1,2,3-Trihydroxybenzene + Oxygen  gamma-Oxalocrotonate
    1.13.11.36
      R04602 5-Amino-4-chloro-2-(2,3-dihydroxyphenyl)-3(2H)-pyridazinone + Oxygen  5-Amino-4-chloro-2-(5-hydroxymuconoyl)-3(2H)-pyridazinone
    1.13.11.37
      R04061 Benzene-1,2,4-triol + Oxygen  3-Hydroxy-cis,cis-muconate
      R03891 Benzene-1,2,4-triol + Oxygen  2-Maleylacetate
    1.13.11.38
      R07657 1-Hydroxy-2-naphthoate + Oxygen  (3Z)-4-(2-Carboxyphenyl)-2-oxobut-3-enoate
      R03466 1-Hydroxy-2-naphthoate + Oxygen  (3E)-4-(2-Carboxyphenyl)-2-oxobut-3-enoate
    1.13.11.39
      R03462 Biphenyl-2,3-diol + Oxygen  2-Hydroxy-6-oxo-6-phenylhexa-2,4-dienoate
      R05245 2,3-Dihydroxy-4'-chlorobiphenyl + Oxygen  2-Hydroxy-6-oxo-6-(4'-chlorophenyl)-hexa-2,4-dienoate
      R07827 3-Chlorocatechol + Oxygen  3-Chloro-2-hydroxymuconic semialdehyde
    1.13.11.40
      R01594 Arachidonate + Oxygen  8(R)-HPETE
    1.13.11.41
      R01305 4-Hydroxyphenacyl alcohol + Oxygen  4-Hydroxybenzoate + Formate
    1.13.11.43
      R00043 1,2-Bis(4-hydroxy-3-methoxyphenyl)ethylene + Oxygen  2 4-Hydroxy-3-methoxy-benzaldehyde
    1.13.11.45
      R05718 Linoleate + Oxygen  (9Z,12Z)-(11S)-11-Hydroperoxyoctadeca-9,12-dienoic acid
    1.13.11.46
      R06632 3-(4-Hydroxyphenyl)pyruvate + Oxygen  (S)-4-Hydroxymandelate + CO2
      R05778 3-(4-Hydroxyphenyl)pyruvate + Oxygen  4-Hydroxymandelate + CO2
    1.13.11.47
      R05719 3-Hydroxy-1H-quinolin-4-one + Oxygen  Formylanthranilate + CO
      R04915 Quinoline-3,4-diol + Oxygen  Formylanthranilate + CO
    1.13.11.48
      R05720 3-Hydroxy-2-methyl-1H-quinolin-4-one + Oxygen  N-Acetylanthranilate + CO
      R05155 2-Methylquinoline-3,4-diol + Oxygen  N-Acetylanthranilate + CO
    1.13.11.49
      R05721 Cl- + Oxygen  Chlorous acid
    1.13.11.50
      R07183 Pentane-2,4-dione + Oxygen  Acetate + Methylglyoxal
    1.13.11.51
      R06952 9'-cis-Neoxanthin + Oxygen  Xanthoxin + C25-Allenic-apo-aldehyde
      R06953 9-cis-Violaxanthin + Oxygen  Xanthoxin + C25-Epoxy-apo-aldehyde
      R09682 9-cis-Epoxycarotenoid + Oxygen  Xanthoxin + 12'-apo-Carotenal
    1.13.11.52
      R00678 L-Tryptophan + Oxygen  L-Formylkynurenine
      R07362 D-Tryptophan + Oxygen  N-Formyl-D-kynurenine
      R02702 5-Hydroxy-L-tryptophan + Oxygen  5-Hydroxy-N-formylkynurenine
      R02909 Serotonin + Oxygen  Formyl-5-hydroxykynurenamine
      R03628 Melatonin + Oxygen  Formyl-N-acetyl-5-methoxykynurenamine
    1.13.11.53
      R07363 1,2-Dihydroxy-5-(methylthio)pent-1-en-3-one + Oxygen  3-(Methylthio)propanoate + Formate + CO
    1.13.11.54
      R07364 1,2-Dihydroxy-5-(methylthio)pent-1-en-3-one + Oxygen  4-Methylthio-2-oxobutanoic acid + Formate
    1.13.11.55
      R07365 4 Sulfur + 4 H2O + Oxygen  2 Hydrogen sulfide + 2 Sulfite
    1.13.11.56
      R04117 Naphthalene-1,2-diol + Oxygen  2-Hydroxychromene-2-carboxylate
    1.13.11.57
      R09565 Gallate + Oxygen  (1E)-4-Oxobut-1-ene-1,2,4-tricarboxylate
      R03550 Gallate + Oxygen  (1E,3E)-4-Hydroxybuta-1,3-diene-1,2,4-tricarboxylate
    1.13.11.58
      R07057 Linoleate + Oxygen  9(S)-HPODE
    1.13.11.59
      R09782 Torulene + Oxygen  4'-Apo-beta,psi-caroten-4'-al + 3-Methyl-2-butenal
    1.13.11.60
      R07061 Linoleate + Oxygen  8(R)-HPODE
    1.13.11.61
      R09810 (9Z,12Z,15Z)-Octadecatrienoic acid + Oxygen  (9R,10E,12Z,15Z)-9-Hydroperoxyoctadeca-10,12,15-trienoate
    1.13.11.62
      R09811 Linoleate + Oxygen  (8E,10R,12Z)-10-Hydroperoxy-8,12-octadecadienoate
    1.13.11.63
      R00032 beta-Carotene + Oxygen  2 Retinal
    1.13.11.64
      R10109 5-Nitrosalicylate + Oxygen  2-Oxo-3-(5-oxofuran-2-ylidene)propanoate + Nitrite
      R10110 5-Nitrosalicylate + Oxygen  4-Nitro-6-oxohepta-2,4-dienedioate
      R10111 4-Nitro-6-oxohepta-2,4-dienedioate  2-Oxo-3-(5-oxofuran-2-ylidene)propanoate + Nitrite
    1.13.11.65
      R10192 Zeaxanthin + Oxygen  (3R)-11-cis-3-Hydroxyretinal + (3R)-all-trans-3-Hydroxyretinal
    1.13.11.66
      R05246 Hydroquinone + Oxygen  cis,cis-4-Hydroxymuconic semialdehyde
    1.13.11.67
      R08889 8'-apo-beta-Carotenol + Oxygen  14'-apo-beta-Carotenal + 7-Hydroxy-6-methylhepta-3,5-dienal
    1.13.11.68
      R10557 9-cis-beta-Carotene + Oxygen  9-cis-10'-Apo-beta-carotenal + beta-Ionone
    1.13.11.69
      R10558 9-cis-10'-Apo-beta-carotenal + 2 Oxygen  Carlactone + (2E,4E,6E)-7-Hydroxy-4-methylhepta-2,4,6-trienal
    1.13.11.70
      R10560 all-trans-10'-Apo-beta-carotenal + Oxygen  13-Apo-beta-carotenone + (2E,4E,6E)-4-Methylocta-2,4,6-trienedial
    1.13.11.71
      R10559 beta-Carotene + Oxygen  all-trans-10'-Apo-beta-carotenal + beta-Ionone
    1.13.11.72
      R08864 2-Hydroxyethylphosphonate + Oxygen  Hydroxymethylphosphonate + Formate

This hierarchy is Enzymatic Reactions.
KEGG BRITE hierarchy br08201
